Probable transaldolase (gene TAL, UniProt C0MGU8, HMDBP13004)

Organism: Streptococcus equi subsp. zooepidemicus H70
EC: 2.2.1.2
Specific function: Transaldolase is important for the balance of metabolites in the pentose-phosphate pathway.
Domains: Transaldolase (PF00923)

Pathways:
Biosynthesis of amino acids (map01230); Biosynthesis of secondary metabolites (map01110); Carbon metabolism (map01200); Microbial metabolism in diverse environments (map01120); Pentose phosphate pathway (map00030)

Associated metabolites:
D-Erythrose

Gene Ontology:
Biological process: pentose-phosphate shunt; carbohydrate metabolic process
Cellular component: cytoplasm
Molecular function: sedoheptulose-7-phosphate:D-glyceraldehyde-3-phosphate glyceronetransferase activity; aldehyde-lyase activity

References:
PMID 19325880